Organism: Neisseria meningitidis serogroup C (strain 053442)

Sub-pathway: NH(3) and pyruvate from D-alanine
Step 1 of 1: D-amino acid dehydrogenase, gene dadA (NMCC_1976), UniProt A9M3T2, EC 1.4.99.-
  a D-alpha-amino acid + A + H2O = a 2-oxocarboxylate + AH2 + NH4(+) [RHEA:18125]
  Cofactors: FAD
  Function: Oxidative deamination of D-amino acids.

Pathway: D-alanine degradation (amino-acid degradation) in Neisseria meningitidis serogroup C (strain 053442).
